A human signalling or metabolic network element (an asterisk marks a variant)

Definition
PRC1.3,PRC1.5 == TEX10+EP300 -- H3 -> H3K27ac

Steps
1. PRC1.3,PRC1.5 (PCGF3, PCGF5+RING1, RNF2+RYBP, YAF2+AUTS2+FBRS+DCAF7) forms a complex with TEX10+EP300.
2. TEX10+EP300 binds H3 (H3C1, H3C2, H3-3A, H3-3B).
3. H3 leads to H3K27ac (H3C1, H3C2, H3-3A, H3-3B).

Genes
- PCGF3; polycomb group ring finger 3 (GeneID 10336)
- PCGF5; polycomb group ring finger 5 (GeneID 84333)
- RING1; ring finger protein 1 (GeneID 6015)
- RNF2; ring finger protein 2 (GeneID 6045)
- RYBP; RING1 and YY1 binding protein (GeneID 23429)
- YAF2; YY1 associated factor 2 (GeneID 10138)
- AUTS2; activator of transcription and developmental regulator AUTS2 (GeneID 26053)
- FBRS; fibrosin (GeneID 64319)
- DCAF7; DDB1 and CUL4 associated factor 7 (GeneID 10238)
- TEX10; testis expressed 10 (GeneID 54881)
- EP300; E1A binding protein p300 (GeneID 2033)
- H3C1; H3 clustered histone 1 (GeneID 8350)
- H3C2; H3 clustered histone 2 (GeneID 8358)
- H3-3A; H3.3 histone A (GeneID 3020)
- H3-3B; H3.3 histone B (GeneID 3021)

The network described above: Transcriptional activation by acetylation of H3K27
KEGG network element N01701, Homo sapiens
Type: Reference

Network maps
- Epigenetic regulation by Polycomb complexes (nt06523)

References
- Dong GJ et al. Critical Roles of Polycomb Repressive Complexes in Transcription and Cancer. Int J Mol Sci 23:ijms23179574 (2022) doi:10.3390/ijms23179574
- Zhao W et al. Polycomb group RING finger proteins 3/5 activate transcription via an interaction with the pluripotency factor Tex10 in embryonic stem cells. J Biol Chem 292:21527-21537 (2017) doi:10.1074/jbc.M117.804054
